# (S)-2-Benzoylsuccinyl-CoA
KEGG compound C09820
Also called: Benzoylsuccinyl-CoA; 2-Benzoylsuccinyl-CoA

Properties:
  Formula: C32H44N7O20P3S
  Exact mass: 971.1575
  Mol weight: 971.71

Reactions:
  (2S)-[(R)-Hydroxy(phenyl)methyl]succinyl-CoA + NAD+ <=> (S)-2-Benzoylsuccinyl-CoA + NADH + H+ (R05575, EC 1.1.1.429)
  (S)-2-Benzoylsuccinyl-CoA + CoA <=> Benzoyl-CoA + Succinyl-CoA (R05587, EC 2.3.1.310, 2.3.1.-)

Pathways:
  Toluene degradation (map00623)
  Metabolic pathways (map01100)
  Microbial metabolism in diverse environments (map01120)
  Degradation of aromatic compounds (map01220)

Modules:
  Toluene degradation, anaerobic, toluene => benzoyl-CoA (M00418)

Cross-references:
  PubChem: 12008
  NIKKAJI: J2.771.190A
